Pathway figure: Canonical IRF5 signaling pathway and its negative regulation
Paper: Therapeutic Targeting of IRFs: Pathway-Dependence or Structure-Based?. Cherrie D. Thompson, et al. Front Immunol. 2018;9:2622. PMC6255967, F4
Text mining of the figure suggests these Homo sapiens genes: TLR8, TLR7, MYD88, IRAK4, TRAF6, TRIM21, IRF5, IRF4, SIK2, LYN, CRTC3, DUSP1, TNF, IL10

Caption: The canonical IRF5 signaling pathway and its negative regulation. (A) Upon ligand binding to TLR7/8, MyD88 gets recruited in, along with IRAK1/4 and TRAF6, which leads to the autophosphorylation of IRAK4 and ubiquitination of IRF5 by TRAF6. IRAK4 then activates TAK1, which then phosphorylates IKKβ. The ubiquitinated IRF5 is then phosphorylated by IKKβ (or other kinases). This action results in homodimerization and translocation of the IRF5 homodimer to the nucleus, leading to the production of downstream cytokines. Lyn kinase, IKKα and IRF4, on the other hand, were found to negatively regulate IRF5 activity. TRIM21 is a molecule that targets IRF5 for proteasomal- or lysosomal-mediated degradation. (B) A negative feedback loop may also be involved in the suppression of IRF5-mediated inflammatory gene transcription. TAK1 initiates a series of phosphorylation events on different kinases, including MMK3/MKK6, P38α/MAPK, MSK1/MSK2, and CREB, which leads to the upregulation of IL10. SIK2, on the other hand, inhibits CRTC3 activity by phosphorylation leading to its cytosolic localization and inhibition of IL10 expression. SIK2 also inhibits inflammatory molecules, such as TNF and IL12 by unknown mechanisms that may involve inhibition of IRF5 (shown by ?).
